Riboflavin biosynthesis in Flavobacterium psychrophilum (strain ATCC 49511 / DSM 21280 / CIP 103535 / JIP02/86)

Class: Cofactor biosynthesis

Sub-pathway: riboflavin from 2-hydroxy-3-oxobutyl phosphate and 5-amino-6-(D-ribitylamino)uracil
Step 1 of 2: 6,7-dimethyl-8-ribityllumazine synthase, gene ribH (FP2003), UniProt A6H143, EC 2.5.1.78
  (2S)-2-hydroxy-3-oxobutyl phosphate + 5-amino-6-(D-ribitylamino)uracil = 6,7-dimethyl-8-(1-D-ribityl)lumazine + phosphate + 2 H2O + H(+) [RHEA:26152]
  Evidence for the pathway: by sequence model
